A lipid-related gene of Macaca mulatta (LIPID MAPS Proteome Database).

This is ARSD, arylsulfatase D-like (Macaca mulatta).